Organism: Rattus norvegicus
Source: CORUM 5.0

Subunits:
Scn1a
Scn1b
Syt2

Complex: Synaptotagmin-sodium channel complex (Syt2-Scn1a-Scn1b)